3-Formylsalicylic acid + Oxygen + H2O <=> 2-Hydroxyisophthalic acid + Hydrogen peroxide
KEGG reaction R06924

## Equation
3-Formylsalicylic acid + Oxygen + H2O <=> 2-Hydroxyisophthalic acid + Hydrogen peroxide

## Compounds
H2O (C00001, H2O)
Oxygen (C00007, O2)
Hydrogen peroxide (C00027, H2O2)
3-Formylsalicylic acid (C14096, C8H6O4)
2-Hydroxyisophthalic acid (C14097, C8H6O5)

## Substrate-product pairs
3-Formylsalicylic acid / 2-Hydroxyisophthalic acid (RC00075)
Oxygen / Hydrogen peroxide (RC02755)

## Pathways
Naphthalene degradation (map00626)
Microbial metabolism in diverse environments (map01120)

## Enzymes
(EC 1.2.3.-)

## Comment
3-formylsalicylate oxidase
